DVU3305 regulon
Desulfomicrobium baculatum DSM 4028, RegPrecise 3

Regulator family: Fis
Regulator locus tag: Dbac_2666
Regulog: DVU3305 - Desulfovibrionales
Regulator type: Transcription factor
Size: 8 genes in 2 operons
Method: comparative genomics reconstruction; positions are relative to the first gene's start codon

Regulated operons:
Operon Dbac_2669-Dbac_2670-Dbac_2671-Dbac_2672-Dbac_2673
  Sites: TGTTGCGTTTTGCAACA at -220 (score 5.9); CGCTGCAATCTGCAACA at -144 (score 5.4)
  Dbac_2669: hypothetical protein
  Dbac_2670: hypothetical protein
  Dbac_2671: Sulfate permease and related transporters (MFS superfamily)
  Dbac_2672: hypothetical protein
  Dbac_2673: TSUP family transporter
Operon Dbac_2668-Dbac_2667-Dbac_2666
  Sites: TGTTGCAGATTGCAGCG at -134 (score 5.4); TGTTGCAAAACGCAACA at -58 (score 5.9)
  Dbac_2668: ATP-dependent protease, response regulator receiver protein
  Dbac_2667: integral membrane sensor signal transduction histidine kinase
  Dbac_2666: two component, sigma54 specific, transcriptional regulator, Fis family
